An enzyme

## Reaction
  (1) a primary alcohol + NAD+ = an aldehyde + NADH + H+
  (2) a secondary alcohol + NAD+ = a ketone + NADH + H+

## Reactions in KEGG
  (R)-Mevalonate + NAD+ <=> Mevaldate + NADH + H+ (R02246)
  Chloral hydrate + NADH + H+ <=> Trichloroethanol + NAD+ + H2O (R07105)
  Primary alcohol + NAD+ <=> Aldehyde + NADH + H+ (R00623)
  Ethanol + NAD+ <=> Acetaldehyde + NADH + H+ (R00754)
  Retinol + NAD+ <=> Retinal + NADH + H+ (R02124)
  1-Octanol + NAD+ <=> Octanal + NADH + H+ (R02878)
  3alpha,7alpha,26-Trihydroxy-5beta-cholestane + NAD+ <=> 3alpha,7alpha-Dihydroxy-5beta-cholestan-26-al + NADH + H+ (R04805)
  3,4-Dihydroxyphenylethyleneglycol + NAD+ <=> 3,4-Dihydroxymandelaldehyde + NADH + H+ (R04880)
  trans-3-Chloro-2-propene-1-ol + NAD+ <=> trans-3-Chloroallyl aldehyde + NADH + H+ (R05233)
  cis-3-Chloro-2-propene-1-ol + NAD+ <=> cis-3-Chloroallyl aldehyde + NADH + H+ (R05234)
  1-Hydroxymethylnaphthalene + NAD+ <=> 1-Naphthaldehyde + NADH + H+ (R06917)
  (2-Naphthyl)methanol + NAD+ <=> 2-Naphthaldehyde + NADH + H+ (R06927)
  Aldophosphamide + NADH + H+ <=> Alcophosphamide + NAD+ (R08281)
  2-Phenyl-1,3-propanediol monocarbamate + NAD+ <=> 3-Carbamoyl-2-phenylpropionaldehyde + NADH + H+ (R08306)
  Choline + NAD+ <=> Betaine aldehyde + NADH + H+ (R08557)
  Choline + NADP+ <=> Betaine aldehyde + NADPH + H+ (R08558)
  3-Hexenal + NADH + H+ <=> 3-Hexenol + NAD+ (R10783)
  Secondary alcohol + NAD+ <=> Ketone + NADH + H+ (R00624)
  4-Hydroxy-5-phenyltetrahydro-1,3-oxazin-2-one + NAD+ <=> 5-Phenyl-1,3-oxazinane-2,4-dione + NADH + H+ (R08310)

## Substrates
  primary alcohol; NAD+; secondary alcohol

## Products
  aldehyde; NADH; H+; ketone

## Pathways
  Glycolysis / Gluconeogenesis (map00010)
  Fatty acid degradation (map00071)
  Glycine, serine and threonine metabolism (map00260)
  Tyrosine metabolism (map00350)
  alpha-Linolenic acid metabolism (map00592)
  Pyruvate metabolism (map00620)
  Chloroalkane and chloroalkene degradation (map00625)
  Naphthalene degradation (map00626)
  One carbon pool by folate (map00670)
  Retinol metabolism (map00830)
  Metabolism of xenobiotics by cytochrome P450 (map00980)
  Drug metabolism - cytochrome P450 (map00982)
  Metabolic pathways (map01100)
  Biosynthesis of secondary metabolites (map01110)
  Microbial metabolism in diverse environments (map01120)

Name of this enzyme: alcohol dehydrogenase
EC 1.1.1.1
Class: Oxidoreductases > Acting on the CH-OH group of donors > With NAD+ or NADP+ as acceptor
Systematic name: alcohol:NAD+ oxidoreductase
Also called: aldehyde reductase; ADH; alcohol dehydrogenase (NAD); aliphatic alcohol dehydrogenase; ethanol dehydrogenase; NAD-dependent alcohol dehydrogenase; NAD-specific aromatic alcohol dehydrogenase; NADH-alcohol dehydrogenase; NADH-aldehyde dehydrogenase; primary alcohol dehydrogenase; yeast alcohol dehydrogenase

## Comment
  A zinc protein. Acts on primary or secondary alcohols or hemi-acetals with very broad specificity; however the enzyme oxidizes methanol much more poorly than ethanol. The animal, but not the yeast, enzyme acts also on cyclic secondary alcohols.

## Orthologs
  choline dehydrogenase (gbsB, K11440)
  alcohol dehydrogenase (ADH, K00001): Arabidopsis AT1G32780, AT1G64710, AT5G24760
  S-(hydroxymethyl)glutathione dehydrogenase / alcohol dehydrogenase (frmA, ADH5, K00121): human ADH5; budding yeast SFA1; Arabidopsis AT1G22430, AT1G22440, AT4G22110, AT5G42250, HOT5; E. coli frmA
  alcohol dehydrogenase, propanol-preferring (adhP, K13953): budding yeast ADH5, ADH3, ADH2, ADH1; E. coli adhP
  alcohol dehydrogenase 4 (ADH4, K13980): human ADH4
  alcohol dehydrogenase 1/7 (ADH1_7, K13951): human ADH1A, ADH1B, ADH1C, ADH7
  acetaldehyde dehydrogenase / alcohol dehydrogenase (adhE, K04072): E. coli adhE
  alcohol dehydrogenase 6 (ADH6, K13952): human ADH6
  alcohol dehydrogenase class-P (ADH1, K18857): Arabidopsis AT1G32780, AT1G64710, ADH1, AT5G24760
  alcohol dehydrogenase (yiaY, K13954): budding yeast ADH4; E. coli yiaY
  alcohol / (R,R)-butanediol / aldehyde dehydrogenase (adh, K28615)

## History
  EC 1.1.1.1 created 1961, modified 2011

## References
  Branden G-I et al. Alcohol dehydrogenase. In: Boyer PD (ed). The Enzymes. 3rd ed. Vol. 11. New York: Academic Press; 1975. p. 103-190.
  Jornvall H. Differences between alcohol dehydrogenases. Structural properties and evolutionary aspects. Eur J Biochem 72:443-52 (1977) PMID:320001
  Negelein E and Wulff H-J. Diphosphopyridinproteid, Alkohol, Acetaldehyd. Biochem Z 293:351-389 (1937)
  Sund H and Theorell H. Alcohol dehydrogenase. In: Boyer PD, Lardy H, Myrback K (eds). The Enzymes. 2nd ed. Vol. 7. New York: Academic Press; 1963. p. 25-83.
  THEORELL H. Kinetics and equilibria in the liver alcohol dehydrogenase system. Adv Enzymol Relat Subj Biochem 20:31-49 (1958) PMID:13605979
